Pathway: 1,6-anhydro-N-acetylmuramate degradation
Organism: Cereibacter sphaeroides (strain ATCC 17023 / DSM 158 / JCM 6121 / CCUG 31486 / LMG 2827 / NBRC 12203 / NCIMB 8253 / ATH 2.4.1.) (Rhodobacter sphaeroides)

Class: Amino-sugar metabolism

Member: Anhydro-N-acetylmuramic acid kinase, gene anmK (RHOS4_10840), UniProt Q3J3I2, EC 2.7.1.170
  1,6-anhydro-N-acetyl-beta-muramate + ATP + H2O = N-acetyl-D-muramate 6-phosphate + ADP + H(+) [RHEA:24952]
  Function: Catalyzes the specific phosphorylation of 1,6-anhydro-N-acetylmuramic acid (anhMurNAc) with the simultaneous cleavage of the 1,6-anhydro ring, generating MurNAc-6-P. Is required for the utilization of anhMurNAc either imported from the medium or derived from its own cell wall murein, and thus plays a role in cell wall recycling.
  Evidence for the pathway: by sequence model
